Relations of Homo sapiens TFPI2 in Comparative Toxicogenomics Database, through Pathway Commons
Pathway Commons computed the links between genes from records about chemicals. Many just mean that two genes share a chemical or a treatment in the cited papers.

TFPI2 has its expression controlled by INS [PMID 28628672]; NAT10 [PMID 35877022]; NOG [PMID 27188386].
TFPI2 has its state changed by IL1RN [PMID 28056339]; NLRP3 [PMID 28056339].
TFPI2 is affected by 17beta-estradiol [PMID 16202921, 19619570, 20660070, 31614463]; 2,2',4,4',5,5'-hexachlorobiphenyl [PMID 23146750]; 2,2',4,4'-Tetrabromodiphenyl ether [PMID 23146750, 31173147]; 2,2',5,5'-tetrachlorobiphenyl [PMID 36804509]; 2,3,7,8-tetrachlorodibenzodioxine [PMID 19619570]; 3,3',4,4',5-pentachlorobiphenyl [PMID 29947894]; 3-isobutyl-1-methyl-7H-xanthine [PMID 28628672]; 4,4'-sulfonyldiphenol [PMID 28628672]; 5-aza-2'-deoxycytidine [PMID 17464989, 19435926]; 8-Br-cAMP [PMID 20147733, 22079614]; BKM120 [PMID 36139627]; Copper [PMID 19747488]; Delta(9)-tetrahydrocannabinol [PMID 29691375]; Gold [PMID 29705079]; Mecamylamine [PMID 12588870]; Nicotine [PMID 12588870]; O-methyleugenol [PMID 32234424]; Resveratrol [PMID 19371625, 25888808]; S-(1,2-dichlorovinyl)-L-cysteine [PMID 35811015]; Securinine [PMID 32662633]; Zinc deficiency [PMID 16870260]; aflatoxin B1 [PMID 20106945]; all-trans-retinoic acid [PMID 21934132, 23724009, 23830798]; aristolochic acid A [PMID 33212167]; arsenite(3-) [PMID 23974009].
TFPI2 is affected by avobenzone [PMID 31016361]; benzo[a]pyrene [PMID 17879257, 21871943, 27901495, 32234424]; bisphenol A [PMID 19371625, 28582417, 28628672, 31715268]; bisphenol F [PMID 28628672]; carbamazepine [PMID 25979313]; cisplatin [PMID 27392435, 30871063]; cobalt dichloride [PMID 19320972, 19376846]; copper(II) sulfate [PMID 19549813]; crocidolite asbestos [PMID 18687144, 20831825, 24160326, 25757056, 28056339]; cyclosporin A [PMID 20106945]; dexamethasone [PMID 25047013, 28628672]; dibenzo[a,l]pyrene [PMID 15735009]; dorsomorphin [PMID 27188386]; doxorubicin [PMID 29803840, 30031762]; endosulfan [PMID 26615145]; entinostat [PMID 26272509, 27188386]; fonofos [PMID 22847954]; indometacin [PMID 28628672]; ivermectin [PMID 32959892]; lipopolysaccharide [PMID 35811015]; lucanthone [PMID 21148553]; lycopene [PMID 16886892]; malathion [PMID 37047231]; medroxyprogesterone acetate [PMID 20843944]; melphalan [PMID 22363485].
TFPI2 is affected by mercury dibromide [PMID 27188386]; methylisothiazolinone [PMID 31629900]; methylmercury chloride [PMID 28001369]; nickel sulfate [PMID 22714537]; panobinostat [PMID 26272509, 27188386]; paracetamol [PMID 21420995, 29067470]; parathion [PMID 22847954]; phenobarbital [PMID 19136022, 19159669]; phenylmercury acetate [PMID 26272509, 27188386]; prednisolone [PMID 17379860]; progesterone [PMID 20660070, 21795739]; quercetin [PMID 21632981]; silicon dioxide [PMID 25351596, 25895662]; silver molecular entity [PMID 29703973]; sodium arsenite [PMID 16014739, 22714537, 34032870, 37682722]; sodium dodecyl sulfate [PMID 31734321]; sotorasib [PMID 36139627]; sunitinib [PMID 31533062]; temozolomide [PMID 31758290]; terbufos [PMID 22847954]; tert-butyl hydroperoxide [PMID 15336504]; testosterone [PMID 33359661]; trametinib [PMID 36139627]; trichostatin A [PMID 17464989, 24935251, 26272509]; triclosan [PMID 30510588].
TFPI2 is affected by urethane [PMID 28818685]; valproic acid [PMID 23179753, 24383497, 24935251, 26272509, 27188386, 28001369]; vorinostat [PMID 26272509, 27188386]; zinc dichloride [PMID 16870260]; zoledronic acid [PMID 24714768].